Relations of Homo sapiens IFI27 in Comparative Toxicogenomics Database, through Pathway Commons
This database curates links between chemicals and genes. Its gene-to-gene pairs are inferred by rule, often only because both genes are linked to the same chemical, so the cited papers may not show a direct effect.

IFI27 controls expression of BTBD7 [PMID 29981360].
IFI27 has its expression controlled by IFNA1 [PMID 20370541]; IFNA13 [PMID 20370541]; INS [PMID 28628672].
IFI27 is affected by (-)-demecolcine [PMID 23649840]; (-)-epigallocatechin 3-gallate [PMID 32512070]; 17beta-estradiol [PMID 19619570, 21185374]; 2,3,7,8-tetrachlorodibenzodioxine [PMID 16704738, 19619570, 20106945, 21632981, 33956508]; 3-isobutyl-1-methyl-7H-xanthine [PMID 28628672]; 5-aza-2'-deoxycytidine [PMID 21095227, 21856257]; 6alpha-methylprednisolone [PMID 19192274]; CH-223191 [PMID 28655636]; N,N,N',N'-tetrakis(2-pyridylmethyl)ethylenediamine [PMID 12756304]; Nicotine [PMID 23825647]; S-(1,2-dichlorovinyl)-L-cysteine [PMID 35811015]; acrylamide [PMID 32763439]; aflatoxin B1 [PMID 20106945]; all-trans-retinoic acid [PMID 33167477]; amantadine [PMID 16756086]; aristolochic acid A [PMID 33212167]; atazanavir sulfate [PMID 33819548]; avobenzone [PMID 29981360]; azathioprine [PMID 19192274]; benzo[a]pyrene [PMID 19152381, 20106945, 22228805, 22316170, 27901495]; bis(2-chloroethyl) sulfide [PMID 25102026]; butanal [PMID 26079696]; cadmium atom [PMID 35301059]; calcitriol [PMID 26485663]; chenodeoxycholic acid [PMID 33819548].
IFI27 is affected by cinnamaldehyde [PMID 19524605]; cisplatin [PMID 27392435]; cyclosporin A [PMID 33819548]; deoxycholic acid [PMID 33819548]; dexamethasone [PMID 28628672]; diclofenac [PMID 19192274]; diuron [PMID 25152437, 35967413]; doxorubicin [PMID 29803840]; formaldehyde [PMID 28937961]; glycochenodeoxycholic acid [PMID 33819548]; glycocholic acid [PMID 33819548]; glycodeoxycholic acid [PMID 33819548]; hydrogen peroxide [PMID 20044591]; indometacin [PMID 28628672]; lipopolysaccharide [PMID 35811015]; methcathinone [PMID 22303338]; methotrexate [PMID 19192274]; methylarsonous acid [PMID 22108045]; nefazodone [PMID 33819548]; nickel atom [PMID 24768652]; paracetamol [PMID 26690555, 29067470, 33387578, 33819548]; pentanal [PMID 26079696]; piroxicam [PMID 19192274]; prednisolone [PMID 19192274]; protein kinase inhibitor [PMID 28003376].
IFI27 is affected by silicon dioxide [PMID 22300531, 25895662]; silver molecular entity [PMID 29703973]; sodium arsenite [PMID 22714537]; sodium aurothiomalate [PMID 19192274]; succimer [PMID 26378955]; tamoxifen [PMID 19155303]; tartrazine [PMID 33819548]; temozolomide [PMID 31758290]; tert-butyl hydroperoxide [PMID 15336504]; testosterone [PMID 33359661]; testosterone enanthate [PMID 17440010]; tofacitinib [PMID 25487280]; valproic acid [PMID 29154799]; zidovudine [PMID 20370541]; zinc sulfate [PMID 12756304]; zoledronic acid [PMID 24714768].